Reactions with no subsystem in Lactiplantibacillus plantarum WCFS1 (part 2 of 2)
Subsystem of OptFlux repository model iBT721, a genome-scale metabolic model of Lactiplantibacillus plantarum WCFS1. It holds 404 reactions and 505 genes.

- UDP N acetyl D glucosamine ⇌ UDP N acetyl D mannosamine in the cytosol. UDP N acetylglucosamine 2 epimerase (EC 5.1.3.14), encoded by lp_1173.
- Phosphoenolpyruvate + UDP N acetyl D glucosamine → Phosphate + UDP N acetyl 3 O 1 carboxyvinyl D glucosamine in the cytosol. UDP N acetylglucosamine 1 carboxyvinyltransferase (EC 2.5.1.7), encoded by lp_2361 or lp_0510.
- H + Nicotinamide adenine dinucleotide phosphate reduced + UDP N acetyl 3 O 1 carboxyvinyl D glucosamine → NADP+ + UDP N acetylmuramate in the cytosol. UDP N acetylenolpyruvoylglucosamine reductase (EC 1.1.1.158), encoded by lp_0814.
- L Alanine + ATP + UDP N acetylmuramate → ADP + H + Phosphate + UDP N acetylmuramoyl L alanine in the cytosol. UDP N acetylmuramoyl L alanine synthetase (EC 6.3.2.8), encoded by lp_1462.
- ATP + D Glutamate + UDP N acetylmuramoyl L alanine → ADP + H + Phosphate + UDP N acetylmuramoyl L alanyl D glutamate in the cytosol. UDP N acetylmuramoyl L alanyl D glutamate synthetase (EC 6.3.2.9), encoded by lp_2197.
- meso 2 6 Diaminoheptanedioate + ATP + UDP N acetylmuramoyl L alanyl D glutamate → ADP + H + Phosphate + UDP N acetylmuramoyl L alanyl D gamma glutamyl meso 2 6 diaminopimelate in the cytosol. UDP N acetylmuramoyl L alanyl D glutamyl meso 2 6 diaminopimelate synthetase (EC 6.3.2.13), encoded by lp_0977.
- CoA + H + Hydroxymethylglutaryl CoA ⇌ Acetoacetyl CoA + Acetyl CoA + H2O in the cytosol. Hydroxymethylglutaryl CoA synthase (EC 4.1.3.5), encoded by lp_2067.
- Acetyl CoA + L Homoserine ⇌ O Acetyl L homoserine + CoA in the cytosol. Acetyl CoAL homoserine O acetyltransferase (EC 2.3.1.31), encoded by lp_2537.
- O Acetyl L homoserine + L Cysteine → Acetate + L Cystathionine + H in the cytosol. O acetylhomoserine lysase L cysteine (EC 4.2.99.9), encoded by lp_2634.
- L Cystathionine + H2O → 2 Oxobutanoate + L Cysteine + Ammonium in the cytosol. cystathionine g lyase (EC 4.4.1.1), encoded by lp_3517 or lp_0255.
- MPT synthase small subunit MoaD + ATP + L Cysteine + H2O → MPT synthase sulfurylated small subunit MoaD SH + AMP + Diphosphate + L Serine in the cytosol. MoaDcysteine sulfur transferase, encoded by (lp_1479 and lp_1496 and (lp_2325 and lp_2326)) or ((lp_2179 and lp_2180) and lp_1479 and lp_1496).
- 2 MPT synthase sulfurylated small subunit MoaD SH + Precursor Z in molybdenum cofactor biosynthesis + H2O → 2 MPT synthase small subunit MoaD + molybdopterin + 3 H in the cytosol. molybdopterin synthase, encoded by lp_1479 and lp_1478.
- molybdopterin ⇌ Molybdenum cofactor in the cytosol. molybdenum cofactor synthase, encoded by lp_1494.
- Molybdenum cofactor + GTP + H → moldybdopterin guanine dinucleotide + H2O + Diphosphate in the cytosol. Molybdopterin guanine dinucleotide synthase, encoded by lp_1491 and lp_1493.
- MPT synthase sulfurylated small subunit MoaD SH + 1 deoxy D xylulose 5 phosphate + Glycine + NADP+ → 4 Methyl 5 2 phosphoethyl thiazole + MPT synthase small subunit MoaD + CO2 + 2 H + 2 H2O + Nicotinamide adenine dinucleotide phosphate reduced in the cytosol. thiazole phosphate synthesis, encoded by lp_1479.
- 2 Methyl 4 amino 5 hydroxymethylpyrimidine diphosphate + 4 Methyl 5 2 phosphoethyl thiazole + H → Diphosphate + Thiamin monophosphate in the cytosol. thiamine phosphate diphosphorylase (EC 2.5.1.3), encoded by lp_0115.
- ATP + Thiamin monophosphate ⇌ ADP + Thiamine diphosphate in the cytosol. thiamine phosphate kinase (EC 2.7.4.16), no gene assigned.
- L Serine + 5 6 7 8 Tetrahydrofolate ⇌ Glycine + H2O + 5 10 Methylenetetrahydrofolate in the cytosol. glycine hydroxymethyltransferase (EC 2.1.2.1), encoded by lp_2375.
- ATP + gamma L Glutamyl L cysteine + Glycine → ADP + Reduced glutathione + H + Phosphate in the cytosol. glutathione synthase (EC 6.3.2.3), encoded by lp_2336.
- 2 Reduced glutathione + Hydrogen peroxide → Oxidized glutathione + 2 H2O in the cytosol. glutathione peroxidase (EC 1.11.1.9), encoded by lp_0220.
- L Threonine ⇌ Acetaldehyde + Glycine in the cytosol. threonine aldolase (EC 4.1.2.5), no gene assigned.
- Ethanol + NAD+ ⇌ Acetaldehyde + H + Nicotinamide adenine dinucleotide reduced in the cytosol. alcohol dehydrogenase ethanol NAD (EC 1.1.1.1), encoded by lp_2873 or lp_1665 or lp_3662.
- Acetaldehyde + H2O + NAD+ → Acetate + 2 H + Nicotinamide adenine dinucleotide reduced in the cytosol. aldehyde dehydrogenase acetaldehyde NAD (EC 1.2.1.3), encoded by lp_0047.
- dUMP + 5 10 Methylenetetrahydrofolate → 7 8 Dihydrofolate + dTMP in the cytosol. thymidylate synthase (EC 2.1.1.45), encoded by lp_1870.
- L Serine → Ammonium + Pyruvate in the cytosol. L serine deaminase (EC 4.3.1.17), encoded by lp_0505 and lp_0506.
- CoA + Pyruvate ⇌ Acetyl CoA + Formate in the cytosol. Formate C acetyltransferase (EC 2.3.1.54), encoded by (lp_3314 and lp_3313) or (lp_2596 and lp_2598).
- Acetyl CoA + Maltose → Acetyl maltose + CoA in the cytosol. maltose O acetyltransferase (EC 2.3.1.79), encoded by lp_2550 or lp_2878 or lp_3553.
- Acetyl CoA + H + Malonyl acyl carrier protein → Acetoacetyl acyl carrier protein + CO2 + CoA in the cytosol. beta ketoacyl ACP synthase III, encoded by lp_0588 or lp_1671.
- Acetoacetyl acyl carrier protein + H + Nicotinamide adenine dinucleotide phosphate reduced → 3R 3 Hydroxybutanoyl acyl carrier protein + NADP+ in the cytosol. 3R 3 Hydroxybutanoyl acyl carrier proteinNADP oxidoreductase (EC 1.1.1.100), encoded by lp_1674.
- 3R 3 Hydroxybutanoyl acyl carrier protein → But 2 enoyl acyl carrier protein + H2O in the cytosol. 3R 3 Hydroxybutanoyl acyl carrier protein hydro lyase (EC 4.2.1.58), encoded by lp_1677 or lp_1670.
- But 2 enoyl acyl carrier protein + H + Nicotinamide adenine dinucleotide reduced → Butyryl acyl carrier protein + NAD+ in the cytosol. Butyryl acyl carrier proteinmalonyl CoA C acyltransferase (EC 1.3.1.10), encoded by lp_1681.
- H + O2 + Phosphate + Pyruvate → Acetyl phosphate + CO2 + Hydrogen peroxide in the cytosol. pyruvate oxidase (EC 1.2.3.3), encoded by lp_3587 or lp_3589 or lp_2629 or lp_0852 or lp_0849.
- C 3 Indolyl glycerol 3 phosphate + L Serine → Glyceraldehyde 3 phosphate + H2O + L Tryptophan in the cytosol. tryptophan synthase indoleglycerol phosphate (EC 4.2.1.20), encoded by lp_1657 or lp_1658.
- H2O + Phosphonoacetaldehyde → Acetaldehyde + Phosphate in the cytosol. phosphonoacetaldehyde hydrolase (EC 3.11.1.1), encoded by lp_0711.
- L Lactate + O2 → Hydrogen peroxide + Pyruvate in the cytosol. L lactate oxidase (EC 1.13.12.4), encoded by lp_3586.
- L Malate + NAD+ → CO2 + Nicotinamide adenine dinucleotide reduced + Pyruvate in the cytosol. malic enzyme NAD (EC 1.1.1.38), encoded by lp_1105.
- 2 H [cytosol] + Menaquinol 7 [cytosol] + 0.5 O2 [cytosol] → H2O [cytosol] + Menaquinone 7 [cytosol] + 2 H [extra_organism]. menaquinol oxidase 71 protons, encoded by (lp_1125 and lp_1126) and lp_1128 and lp_1129. Closed in the default model.
- H + Menaquinone 7 + Nicotinamide adenine dinucleotide reduced → Menaquinol 7 + NAD+ in the cytosol. NADH dehydrogenase Menaquinone 7 no proton (EC 1.6.5.3), encoded by lp_0313 or lp_1069.
- sn Glycerol 3 phosphate + O2 → Dihydroxyacetone phosphate + Hydrogen peroxide in the cytosol. glycerol 3 phosphate oxidase (EC 1.1.3.21), encoded by lp_0371.
- 0.12 cis Hexadec 2 enoyl acyl carrier protein + 0.32 cis Octadec 2 enoyl acyl carrier protein + 0.25 cyclopropanoyl octadecanoyl acyl carrier protein + sn Glycerol 3 phosphate + 0.26 Hexadecanoyl acyl carrier protein + 0.02 Octadecanoyl acyl carrier protein + 0.03 Tetradecanoyl acyl carrier protein → Acyl carrier Protein + 0.01 1 Acyl sn glycerol 3 phosphate Lb plantarum specific in the cytosol. glycerol 3 phosphate acyltransferase Lb plantarum specific (EC 2.3.1.15), no gene assigned.
- 0.01 Diglucosyl diacylglycerol + 0.25 Phospatidylglycerol LPL specific → 0.01 lipoteichoic acid n25 LPL specific + 0.25 1 2 Diacylglycerol LPL specific in the cytosol. Lipoteichoic acid synthase LPL specific (EC 2.7.8.20), no gene assigned.
- 0.01 lipoteichoic acid n25 LPL specific + 25 UDPglucose → 0.01 Lipoteichoic acid n25 with glucose residues LPL specific + 25 H + 25 UDP in the cytosol. Glucose lipoteichoic acid ligase, encoded by lp_2498 or lp_2843 or lp_2844 or lp_1312 or lp_1311 or lp_1299.
- 0.01 1 2 Diacylglycerol LPL specific + 2 UDPglucose → 0.01 Diglucosyl diacylglycerol + 2 H + 2 UDP in the cytosol. 1 2 diacylglycerol 3 glucosyltransferase LPL specific (EC 2.4.1.157), encoded by lp_1275 and lp_1276.
- ATP + 0.01 1 2 Diacylglycerol LPL specific → ADP + H + 0.01 phosphatidic acid Lb plantarum specific in the cytosol. Diacylglycerol kinase LPL specific (EC 2.7.1.107), encoded by lp_1968.
- H + Malonyl acyl carrier protein + Tetradecanoyl acyl carrier protein → 3 Oxohexadecanoyl acp + Acyl carrier Protein + CO2 in the cytosol. Tetradecanoyl acyl carrier proteinmalonyl acyl carrier protein C acyltransferase (EC 2.3.1.41), encoded by lp_1675.
- 3 Oxohexadecanoyl acp + H + Nicotinamide adenine dinucleotide phosphate reduced → 3R 3 Hydroxypalmitoyl acyl carrier protein + NADP+ in the cytosol. 3R 3 Hydroxypalmitoyl acyl carrier proteinNADP oxidoreductase (EC 1.1.1.100), encoded by lp_1674.
- 3R 3 Hydroxypalmitoyl acyl carrier protein → trans Hexadec 2 enoyl acyl carrier protein + H2O in the cytosol. 3R 3 Hydroxypalmitoyl acyl carrier protein hydro lyase (EC 4.2.1.58), encoded by lp_1677 or lp_1670.
- trans Hexadec 2 enoyl acyl carrier protein ⇌ cis Hexadec 2 enoyl acyl carrier protein in the cytosol. Fatty acid enoyl isomerase FabM reaction, no gene assigned.
- trans Hexadec 2 enoyl acyl carrier protein + H + Nicotinamide adenine dinucleotide reduced → Hexadecanoyl acyl carrier protein + NAD+ in the cytosol. Hexadecanoyl acyl carrier proteinmalonyl CoA C acyltransferase (EC 1.3.1.10), encoded by lp_1681.
- H + Hexadecanoyl acyl carrier protein + Malonyl acyl carrier protein → 3 Oxooctadecanoyl acp + Acyl carrier Protein + CO2 in the cytosol. Hexadecanoyl acyl carrier proteinmalonyl acyl carrier protein C acyltransferase (EC 2.3.1.41), encoded by lp_1675.
- 3 Oxooctadecanoyl acp + H + Nicotinamide adenine dinucleotide phosphate reduced → 3R 3 Hydroxyoctadecanoyl acyl carrier protein + NADP+ in the cytosol. 3R 3 Hydroxyoctadecanoyl acyl carrier proteinNADP oxidoreductase (EC 1.1.1.100), encoded by lp_1674.
- 3R 3 Hydroxyoctadecanoyl acyl carrier protein → trans Octadec 2 enoyl acyl carrier protein + H2O in the cytosol. 3R 3 Hydroxyoctadecanoyl acyl carrier protein hydro lyase (EC 4.2.1.58), encoded by lp_1677 or lp_1670.
- trans Octadec 2 enoyl acyl carrier protein ⇌ cis Octadec 2 enoyl acyl carrier protein in the cytosol. Fatty acid enoyl isomerase FabM reaction 181, no gene assigned.
- cis Octadec 2 enoyl acyl carrier protein + S Adenosyl L methionine → S Adenosyl L homocysteine + cyclopropanoyl octadecanoyl acyl carrier protein + H in the cytosol. cyclopropane fatty acid synthase n180 (EC 2.1.1.79), encoded by lp_3174 or lp_1696.
- trans Octadec 2 enoyl acyl carrier protein + H + Nicotinamide adenine dinucleotide reduced → NAD+ + Octadecanoyl acyl carrier protein in the cytosol. Octadecanoyl acyl carrier proteinmalonyl CoA C acyltransferase (EC 1.3.1.10), encoded by lp_1681.
- Adenosine + H + H2O → Inosine + Ammonium in the cytosol. Adenosine deaminase (EC 3.5.4.4), encoded by lp_0696.
- H2O + Inosine → Hypoxanthine + D Ribose in the cytosol. purine nucleosidase inosine (EC 3.2.2.1), encoded by lp_2591 or lp_2825 or lp_0363.
- Hypoxanthine + 5 Phospho alpha D ribose 1 diphosphate → IMP + Diphosphate in the cytosol. hypoxanthine phosphoribosyltransferase Hypoxanthine (EC 2.4.2.8), encoded by lp_0546.
- AMP + ATP ⇌ 2 ADP in the cytosol. adenylate kinase (EC 2.7.4.3), encoded by lp_1058.
- AMP + Inorganic triphosphate ⇌ ADP + Diphosphate in the cytosol. adenylate kinase Inorganic triphosphate (EC 2.7.4.3), encoded by lp_1058.
- N6 Acetyl LL 2 6 diaminoheptanedioate + H + H2O → LL 2 6 Diaminoheptanedioate + Acetate in the cytosol. acetyl diaminopimelate deacetylase (EC 3.5.1.47), encoded by lp_2263.
- LL 2 6 Diaminoheptanedioate ⇌ meso 2 6 Diaminoheptanedioate in the cytosol. diaminopimelate epimerase (EC 5.1.1.7), encoded by lp_2185.
- meso 2 6 Diaminoheptanedioate + H → CO2 + L Lysine in the cytosol. diaminopimelate decarboxylase (EC 4.1.1.20), encoded by lp_1713.
- N Acetyl D glucosamine 6 phosphate + H2O → Acetate + D Glucosamine 6 phosphate in the cytosol. N acetylglucosamine 6 phosphate deacetylase (EC 3.5.1.25), encoded by lp_0562.
- D Glyceraldehyde + H2O + NAD+ → R Glycerate + 2 H + Nicotinamide adenine dinucleotide reduced in the cytosol. aldehyde dehydrogenase D glyceraldehyde NAD (EC 1.2.1.3), encoded by lp_0047.
- N Acetyl D muramoyl L alanine + H2O → N Acetyl D muramoate + L Alanine in the cytosol. N acetylmuramoyl L alanine amidase (EC 3.5.1.28), encoded by lp_1982.
- N Acetyl D mannosamine + ATP → N Acetyl D mannosamine 6 phosphate + ADP + H in the cytosol. N acetyl D mannosamine kinase (EC 2.7.1.60), encoded by lp_3567.
- L Arabinose ⇌ L Ribulose in the cytosol. L arabinose isomerase (EC 5.3.1.4), encoded by lp_3554.
- ATP + L Ribulose → ADP + H + L Ribulose 5 phosphate in the cytosol. L ribulokinase L ribulose (EC 2.7.1.16), encoded by lp_3556.
- L Ribulose 5 phosphate ⇌ D Xylulose 5 phosphate in the cytosol. L ribulose phosphate 4 epimerase (EC 5.1.3.4), encoded by lp_3555.
- D Ribulose 5 phosphate ⇌ D Xylulose 5 phosphate in the cytosol. ribulose 5 phosphate 3 epimerase (EC 5.1.3.1), encoded by lp_1621.
- ATP + H2O → ADP + H + Phosphate in the cytosol. ATP maintenance requirment (EC 3.6.1.15, 3.6.1.3, 3.6.1.5), no gene assigned.
- ADP [cytosol] + Phosphate [cytosol] + 3 H [extra_organism] ⇌ ATP [cytosol] + 2 H [cytosol] + H2O [cytosol]. ATP synthase three protons for one ATP (EC 3.6.3.14), encoded by lp_2363 and lp_2364 and lp_2365 and lp_2366 and lp_2367 and lp_2368 and lp_2369 and lp_2370.
- 2 Hydrogen peroxide → 2 H2O + O2 in the cytosol. catalase (EC 1.11.1.6), encoded by lp_3578. Closed in the default model.
- 4 cytidine 5 diphospho 2 C methyl D erythritol + ATP → 2 phospho 4 cytidine 5 diphospho 2 C methyl D erythritol + ADP + H in the cytosol. 4 cytidine 5 diphospho 2 C methyl D erythritol kinase (EC 2.7.1.148), encoded by lp_0460.
- 2 Carboxy 2 5 dihydro 5 oxofuran 2 acetate → 5 Oxo 4 5 dihydrofuran 2 acetate + CO2 + H in the cytosol. 4 carboxymuconolactone decarboxylase (EC 4.1.1.44), encoded by lp_2852.
- 4 Coumarate + H → 4 vinyl p coumaric acid + CO2 in the cytosol. p coumaric acid decarboxylase, encoded by lp_3665.
- Cytosine + H + H2O → Ammonium + Uracil in the cytosol. Cytosine deaminase (EC 3.5.4.1), encoded by lp_0696.
- alpha D Ribose 5 phosphate + Uracil → H2O + Pseudouridine 5 phosphate in the cytosol. pseudouridylate synthase (EC 4.2.1.70), encoded by lp_1781 or lp_2653 or lp_1076 or lp_1888 or lp_0963 or lp_1319 or lp_2032 or lp_2221.
- alpha D Ribose 5 phosphate + Uracil ⇌ H2O + Pseudouridine 5 phosphate in the cytosol. yUMP synthetase (EC 4.2.1.70), encoded by lp_1781 or lp_2653 or lp_1076 or lp_1888 or lp_0963 or lp_1319 or lp_2032 or lp_2221.
- 5 Phospho alpha D ribose 1 diphosphate + Uracil → Diphosphate + UMP in the cytosol. uracil phosphoribosyltransferase (EC 2.4.2.9), encoded by lp_2374.
- ATP + Ammonium + UTP → ADP + CTP + 2 H + Phosphate in the cytosol. CTP synthase NH3 (EC 6.3.4.2), encoded by lp_0481.
- ATP + Cytidine → ADP + CMP + H in the cytosol. cytidine kinase ATP (EC 2.7.1.213, 2.7.1.48), encoded by lp_1562.
- Cytidine + GTP → CMP + GDP + H in the cytosol. cytidine kinase GTP (EC 2.7.1.213, 2.7.1.48), encoded by lp_1562.
- Cytidine + ITP → CMP + H + IDP in the cytosol. cytidine kinase ITP, encoded by lp_1562.
- ATP + dCMP ⇌ ADP + dCDP in the cytosol. cytidylate kinase dCMP (EC 2.7.4.14), encoded by lp_1883.
- ATP + Deoxyadenosine → ADP + dAMP + H in the cytosol. deoxyadenosine kinase (EC 2.7.1.76), encoded by lp_1329 or lp_1011.
- 2 Dehydro 3 deoxy D gluconate + ATP → 2 Dehydro 3 deoxy D gluconate 6 phosphate + ADP + H in the cytosol. 2 dehydro 3 deoxygluconokinase (EC 2.7.1.45), encoded by lp_0253.
- ATP + Deoxyguanosine → ADP + dGMP + H in the cytosol. deoxyguanosine kinase (EC 2.7.1.113), encoded by lp_1011 or lp_1329.
- S Dihydroorotate + NAD+ ⇌ H + Nicotinamide adenine dinucleotide reduced + Orotate in the cytosol. dihydoorotic acid dehydrogenase NAD (EC 1.3.1.14), encoded by lp_2699.
- Orotidine 5 phosphate + Diphosphate ⇌ Orotate + 5 Phospho alpha D ribose 1 diphosphate in the cytosol. orotate phosphoribosyltransferase (EC 2.4.2.10), encoded by lp_2697.
- Adenine + 5 Phospho alpha D ribose 1 diphosphate → AMP + Diphosphate in the cytosol. adenine phosphoribosyltransferase (EC 2.4.2.7), encoded by lp_2086.
- ATP + 5 Phospho alpha D ribose 1 diphosphate → Diphosphate + 1 5 Phosphoribosyl ATP in the cytosol. ATP phosphoribosyltransferase (EC 2.4.2.17), encoded by lp_2560.
- H2O + 1 5 Phosphoribosyl ATP → H + Diphosphate + 1 5 Phosphoribosyl AMP in the cytosol. phosphoribosyl ATP pyrophosphatase (EC 3.6.1.31), encoded by lp_2552.
- H + H2O + 1 5 Phosphoribosyl AMP → 1 5 Phosphoribosyl 5 5 phosphoribosylamino methylideneaminoimidazole 4 carboxamide in the cytosol. phosphoribosyl AMP cyclohydrolase (EC 3.5.4.19), encoded by lp_2553.
- 1 5 Phosphoribosyl 5 5 phosphoribosylamino methylideneaminoimidazole 4 carboxamide ⇌ 5 5 phospho 1 deoxyribulos 1 ylamino methylideneamino 1 5 phosphoribosyl imidazole 4 carboxamide in the cytosol. 1 5 phosphoribosyl 5 5 phosphoribosylamino methylideneamino imidazole 4 carboxamide isomerase (EC 5.3.1.16), encoded by lp_2556.
- Guanine + 5 Phospho alpha D ribose 1 diphosphate → GMP + Diphosphate in the cytosol. guanine phosphoribosyltransferase (EC 2.4.2.22, 2.4.2.7, 2.4.2.8), encoded by lp_0546.
- H + Nicotinate + 5 Phospho alpha D ribose 1 diphosphate → Nicotinate D ribonucleotide + Diphosphate in the cytosol. NAPRTase (EC 2.4.2.11), encoded by lp_2771 or lp_0565.
- ATP + H + Nicotinate D ribonucleotide → Deamino NAD + Diphosphate in the cytosol. nicotinate nucleotide adenylyltransferase (EC 2.7.7.18), encoded by lp_1530.
- ATP + alpha D Ribose 5 phosphate ⇌ AMP + H + 5 Phospho alpha D ribose 1 diphosphate in the cytosol. phosphoribosylpyrophosphate synthetase (EC 2.7.6.1), encoded by lp_0471 or lp_2166.
- 5 Phospho alpha D ribose 1 diphosphate + Xanthine → Diphosphate + Xanthosine 5 phosphate in the cytosol. xanthine phosphoribosyltransferase (EC 2.4.2.22), encoded by lp_1139.
- ATP + Deoxyinosine → ADP + dIMP in the cytosol. deoxyinosine kinase, encoded by lp_1011 or lp_1329.
- ATP + Dephospho CoA → ADP + CoA + H in the cytosol. dephospho CoA kinase (EC 2.7.1.24), encoded by lp_1510.
- ATP + Deoxyribose → 2 Deoxy D ribose 5 phosphate + ADP + H in the cytosol. Deoxyribokinase (EC 2.7.1.15), encoded by lp_0500 or lp_2251 or lp_3660.
- ATP + D Fructose 1 phosphate → ADP + D Fructose 1 6 bisphosphate + H in the cytosol. fructose 1 phosphate kinase (EC 2.7.1.56), encoded by lp_2096.
- H2O + Sucrose 6 phosphate → D Fructose + D Glucose 6 phosphate in the cytosol. beta fructofuranosidase (EC 3.2.1.26), encoded by lp_0187.
- ATP + D Fructose → ADP + D Fructose 6 phosphate + H in the cytosol. fructokinase (EC 2.7.1.4), encoded by lp_0184 or lp_3637.
- D Glucose 6 phosphate + NADP+ ⇌ 6 phospho D glucono 1 5 lactone + H + Nicotinamide adenine dinucleotide phosphate reduced in the cytosol. glucose 6 phosphate dehydrogenase (EC 1.1.1.49), encoded by lp_2681.
- 6 phospho D glucono 1 5 lactone + H2O → 6 Phospho D gluconate + H in the cytosol. 6 phosphogluconolactonase (EC 3.1.1.31), encoded by lp_2219.
- 6 Phospho D gluconate + NADP+ → CO2 + Nicotinamide adenine dinucleotide phosphate reduced + D Ribulose 5 phosphate in the cytosol. phosphogluconate dehydrogenase (EC 1.1.1.44), encoded by lp_1541 or lp_1251.
- D Ribulose 5 phosphate → 3 4 dihydroxy 2 butanone 4 phosphate + Formate + H in the cytosol. 3 4 Dihydroxy 2 butanone 4 phosphate (EC 4.1.99.12), encoded by lp_1437.
- NADP+ + D Ribitol 5 phosphate ⇌ H + Nicotinamide adenine dinucleotide phosphate reduced + D Ribulose 5 phosphate in the cytosol. ribitol 5 phosphate 2 dehydrogenase NADP (EC 1.1.1.137), encoded by lp_1817.
- D Glucose 6 phosphate ⇌ beta D glucose 6 phosphate in the cytosol. Glucose 6 phosphate isomerase (EC 5.3.1.9), encoded by lp_2502.
- beta D glucose 6 phosphate ⇌ beta D Glucose 1 phosphate in the cytosol. b phosphoglucomutase (EC 5.4.2.6), encoded by lp_0027 or lp_0066.
- Maltose + Phosphate ⇌ beta D Glucose 1 phosphate + D Glucose in the cytosol. maltose phosphorylase (EC 2.4.1.8), encoded by lp_0181 or lp_0028 or lp_1730 or lp_3530.
- ATP + D Glucose → ADP + D Glucose 6 phosphate + H in the cytosol. hexokinase D glucoseATP (EC 2.7.1.2), encoded by lp_1573.
- D Glucose 1 phosphate ⇌ D Glucose 6 phosphate in the cytosol. phosphoglucomutase (EC 5.4.2.2), encoded by lp_0764.
- H + Nicotinamide adenine dinucleotide phosphate reduced + Riboflavin → NADP+ + Reduced riboflavin in the cytosol. flavin reductase (EC 1.5.1.30), encoded by lp_0829.
- N Formyl L methionine + H2O → Formate + L Methionine in the cytosol. formylmethionine deformylase (EC 3.5.1.31), encoded by lp_2935 or lp_2155.
- ATP + H2O + L Methionine → S Adenosyl L methionine + Phosphate + Diphosphate in the cytosol. methionine adenosyltransferase (EC 2.5.1.6), encoded by lp_1301.
- S Adenosyl L methionine + L Homocysteine → S Adenosyl L homocysteine + H + L Methionine in the cytosol. homocysteine S methyltransferase (EC 2.1.1.10), encoded by lp_1298.
- 5 Formyltetrahydrofolate + ATP → ADP + 5 10 Methenyltetrahydrofolate + Phosphate in the cytosol. 5 formyltetrahydrofolate cyclo ligase (EC 6.3.3.2), encoded by lp_1570.
- L Glutamate 5 phosphate + H + Nicotinamide adenine dinucleotide phosphate reduced → L Glutamate 5 semialdehyde + NADP+ + Phosphate in the cytosol. glutamate 5 semialdehyde dehydrogenase (EC 1.2.1.41), encoded by lp_0017.
- L Glutamate 5 semialdehyde ⇌ 1 Pyrroline 5 carboxylate + H + H2O in the cytosol. L glutamate 5 semialdehyde dehydratase spontaneous, no gene assigned.
- 1 Pyrroline 5 carboxylate + 2 H + Nicotinamide adenine dinucleotide phosphate reduced ⇌ NADP+ + L Proline in the cytosol. pyrroline 5 carboxylate reductase (EC 1.5.1.2), encoded by lp_0561.
- H2O + Melibiose → D Galactose + D Glucose in the cytosol. a galactosidase melibiose (EC 3.2.1.22), encoded by lp_3485.
- D Galactose ⇌ alpha D galactose in the cytosol. aldose 1 epimerase (EC 5.1.3.3), encoded by lp_1731 or lp_3487 or lp_0826.
- alpha D galactose + ATP → ADP + alpha D Galactose 1 phosphate + H in the cytosol. galactokinase (EC 2.7.1.6), encoded by lp_3482.
- alpha D Galactose 1 phosphate + H + UTP ⇌ Diphosphate + UDPgalactose in the cytosol. galactose 1 phosphate uridylyltransferase (EC 2.7.7.10), encoded by lp_3480.
- H2O + Lactose → D Galactose + D Glucose in the cytosol. beta galactosidase (EC 3.2.1.23), encoded by lp_3469.
- ATP + D Gluconate → 6 Phospho D gluconate + ADP + H in the cytosol. gluconokinase (EC 2.7.1.12), encoded by lp_1250.
- sn Glycero 3 phosphocholine + H2O → Choline + sn Glycerol 3 phosphate + H in the cytosol. Glycerophosphodiester phosphodiesterase sn Glycero 3 phosphocholine (EC 3.1.4.46), encoded by lp_2344 or lp_1328 or lp_2582 or lp_1578.
- sn Glycero 3 phosphoethanolamine + H2O → Ethanolamine + sn Glycerol 3 phosphate + H in the cytosol. Glycerophosphodiester phosphodiesterase Glycerophosphoethanolamine (EC 3.1.4.46), encoded by lp_2344 or lp_1328 or lp_2582 or lp_1578.
- Glycerophosphoserine + H2O → sn Glycerol 3 phosphate + H + L Serine in the cytosol. Glycerophosphodiester phosphodiesterase Glycerophosphoserine (EC 3.1.4.46), encoded by lp_2344 or lp_1328 or lp_2582 or lp_1578.
- Glycerophosphoglycerol + H2O → Glycerol + sn Glycerol 3 phosphate + H in the cytosol. Glycerophosphodiester phosphodiesterase Glycerophosphoglycerol (EC 3.1.4.46), encoded by lp_2344 or lp_1328 or lp_2582 or lp_1578.
- sn Glycero 3 phospho 1 inositol + H2O → sn Glycerol 3 phosphate + H + myo Inositol in the cytosol. Glycerophosphodiester phosphodiesterase Glycerophosphoinositol (EC 3.1.4.46), encoded by lp_2344 or lp_1328 or lp_2582 or lp_1578.
- myo Inositol + NAD+ → 2 Inosose + H + Nicotinamide adenine dinucleotide reduced in the cytosol. inositol 2 dehydrogenase (EC 1.1.1.18), encoded by lp_3605 or lp_3608 or lp_3612 or lp_3606.
- GTP + H2O → 2 Amino 4 hydroxy 6 erythro 1 2 3 trihydroxypropyl dihydropteridine triphosphate + Formate + H in the cytosol. GTP cyclohydrolase I (EC 3.5.4.16), encoded by lp_3297.
- 2 Amino 4 hydroxy 6 erythro 1 2 3 trihydroxypropyl dihydropteridine triphosphate + H2O → Dihydroneopterin monophosphate + Diphosphate in the cytosol. Dihydroneopterin triphosphate pyrophosphatase (EC 3.6.1.67), encoded by lp_3295.
- Dihydroneopterin monophosphate + H2O → 2 Amino 4 hydroxy 6 D erythro 1 2 3 trihydroxypropyl 7 8 dihydropteridine + H + Phosphate in the cytosol. Dihydroneopterin monophosphate dephosphorylase (EC 3.6.1, 3.6.1.-), no gene assigned.
- 2 Amino 4 hydroxy 6 D erythro 1 2 3 trihydroxypropyl 7 8 dihydropteridine → 2 Amino 4 hydroxy 6 hydroxymethyl 7 8 dihydropteridine + Glycolaldehyde in the cytosol. dihydroneopterin aldolase (EC 4.1.2.25), encoded by lp_3299.
- 2 Amino 4 hydroxy 6 hydroxymethyl 7 8 dihydropteridine + ATP → 2 Amino 4 hydroxy 6 hydroxymethyl 7 8 dihydropteridine diphosphate + AMP + H in the cytosol. 2 amino 4 hydroxy 6 hydroxymethyldihydropteridine diphosphokinase (EC 2.7.6.3), encoded by lp_3298.
- ATP + GTP → AMP + Guanosine 3 diphosphate 5 triphosphate + H in the cytosol. GTP diphosphokinase (EC 2.7.6.5), encoded by lp_0293 or lp_2223 or lp_1987.
- CO2 + H2O ⇌ H + Bicarbonate in the cytosol. carbonate dehydratase HCO3 equilibration reaction (EC 4.2.1.1), encoded by lp_2736.
- 3 Hydroxy 2 methylpropanoate + NAD+ → 2 Methyl 3 oxopropanoate + H + Nicotinamide adenine dinucleotide reduced in the cytosol. 3 hydroxyisobutyrate dehydrogenase (EC 1.1.1.31), encoded by lp_2548.
- 4 Hydroxyphenylacetate + H + Nicotinamide adenine dinucleotide reduced + O2 → 3 4 Dihydroxyphenylacetate + H2O + NAD+ in the cytosol. 4 hydroxyphenylacetate 3 monooxygenase (EC 1.14.13.3), encoded by lp_0070.
- L Homoserine + NADP+ ⇌ L Aspartate 4 semialdehyde + H + Nicotinamide adenine dinucleotide phosphate reduced in the cytosol. homoserine dehydrogenase NADPH (EC 1.1.1.3), encoded by lp_0571 or lp_2535.
- ATP + L Homoserine → ADP + H + O Phospho L homoserine in the cytosol. homoserine kinase (EC 2.7.1.39), encoded by lp_0572.
- Isopentenyl diphosphate ⇌ Dimethylallyl diphosphate in the cytosol. isopentenyl diphosphate D isomerase (EC 5.3.3.2), encoded by lp_1732.
- D Lactate + O2 → Hydrogen peroxide + Pyruvate in the cytosol. D lactate oxidase (EC 1.13.12.4), encoded by lp_0291.
- H [extra_organism] + Maltose [extra_organism] → H [cytosol] + Maltose [cytosol]. maltose transport in via proton symport, encoded by lp_1729.
- H2O + Maltose → 2 D Glucose in the cytosol. alpha glucosidase (EC 3.2.1.20), encoded by lp_0174.
- H2O + 1D myo Inositol 1 phosphate → myo Inositol + Phosphate in the cytosol. myo inositol 1 phosphatase (EC 3.1.3.25), encoded by lp_2147.
- ATP + NAD+ → ADP + H + NADP+ in the cytosol. NAD kinase (EC 2.7.1.23), encoded by lp_2222.
- H2O + NAD+ → ADPribose + H + Nicotinamide in the cytosol. NAD nucleosidase (EC 3.2.2.5), no gene assigned.
- ADPribose + H2O → AMP + 2 H + alpha D Ribose 5 phosphate in the cytosol. ADPribose diphosphatase (EC 3.6.1.13), encoded by lp_1790 or lp_2762 or lp_2183.
- H2O + Nicotinamide ⇌ Nicotinate + Ammonium in the cytosol. nicotinamidase reversible (EC 3.5.1.19), encoded by lp_2612.
- Ammonia [extra_organism] ⇌ Ammonia [cytosol]. ammonia transport via diffusion, encoded by lp_0349.
- H + Nicotinamide adenine dinucleotide reduced + O2 → Hydrogen peroxide + NAD+ in the cytosol. NADH oxidase H2O2 forming, encoded by lp_0760 or lp_0766 or lp_1925 or lp_1941 or lp_3449 or lp_1350.
- 2 H + 2 Nicotinamide adenine dinucleotide reduced + O2 → 2 H2O + 2 NAD+ in the cytosol. NADH oxidase H2O forming, encoded by lp_0760 or lp_0766 or lp_1925 or lp_1941 or lp_3449 or lp_1350.
- 2 2 Nitropropane + O2 → 2 Acetone + 2 H + 2 Nitrite in the cytosol. 2 nitropropane dioxygenase (EC 1.13.11.32), encoded by lp_0912.
- H + Hydrogen peroxide + Nicotinamide adenine dinucleotide reduced → 2 H2O + NAD+ in the cytosol. NADH peroxidase (EC 1.11.1.1), encoded by lp_2544 or lp_1445.
- H + Nicotinamide adenine dinucleotide reduced + Nitrate → H2O + NAD+ + Nitrite in the cytosol. nitrate reductase NADH (EC 1.7.1.1), encoded by lp_1497 and lp_1498 and lp_1499 and lp_1500.
- H + Nicotinamide adenine dinucleotide phosphate reduced + Nitrate → H2O + NADP+ + Nitrite in the cytosol. nitrate reductase NADPH (EC 1.7.1.3), encoded by lp_1497 and lp_1498 and lp_1499 and lp_1500.
- H + Orotidine 5 phosphate → CO2 + UMP in the cytosol. orotidine 5 phosphate decarboxylase (EC 4.1.1.23), encoded by lp_2698.
- cAMP + H2O → AMP + H in the cytosol. 3 5 cyclic nucleotide phosphodiesterase (EC 3.1.4.17), encoded by lp_3251.
- 3 5 Cyclic dAMP + H2O → dAMP + H in the cytosol. 3 5 cyclic nucleotide phosphodiesterase (EC 3.1.4.17), encoded by lp_3251.
- 3 5 Cyclic IMP + H2O → H + IMP in the cytosol. 3 5 cyclic nucleotide phosphodiesterase (EC 3.1.4.17), encoded by lp_3251.
- 3 5 Cyclic GMP + H2O → GMP + H in the cytosol. 3 5 cyclic nucleotide phosphodiesterase (EC 3.1.4.17), encoded by lp_3251.
- 3 5 Cyclic CMP + H2O → CMP + H in the cytosol. 3 5 cyclic nucleotide phosphodiesterase (EC 3.1.4.17), encoded by lp_3251.
- 6 Phospho beta D glucosyl 1 4 D glucose + H2O → D Glucose 6 phosphate + D Glucose in the cytosol. 6 phospho beta glucosidase (EC 3.2.1.86), encoded by lp_3011 or lp_0440 or lp_2777 or lp_2778.
- D Mannose 1 phosphate ⇌ D Mannose 6 phosphate in the cytosol. phosphomannomutase (EC 5.4.2.8), encoded by lp_0764.
- Adenosine + H2O → Adenine + D Ribose in the cytosol. purine nucleosidase adenosine (EC 3.2.2.1), encoded by lp_2591 or lp_2825 or lp_0363.
- Adenine + H + H2O → Hypoxanthine + Ammonium in the cytosol. adenine deaminase (EC 3.5.4.2), encoded by lp_3334.
- Guanosine + H2O → Guanine + D Ribose in the cytosol. purine nucleosidase guanosine (EC 3.2.2.1), encoded by lp_2591 or lp_2825 or lp_0363.
- H2O + Xanthosine → D Ribose + Xanthine in the cytosol. purine nucleosidase xanthosine (EC 3.2.2.1), encoded by lp_2591 or lp_2825 or lp_0363.
- H2O + Diphosphate → H + 2 Phosphate in the cytosol. inorganic diphosphatase (EC 3.6.1.1), encoded by lp_1837.
- Propane 1 3 diol + NAD+ ⇌ 3 Hydroxypropanal + H + Nicotinamide adenine dinucleotide reduced in the cytosol. 1 3 propanediol dehydrogenase (EC 1.1.1.202), encoded by lp_3051.
- NAD+ + Prephenate → 3 4 Hydroxyphenyl pyruvate + CO2 + Nicotinamide adenine dinucleotide reduced in the cytosol. prephenate dehydrogenase (EC 1.3.1.12), encoded by lp_2034.
- H2O + O Phospho L serine → Phosphate + L Serine in the cytosol. phosphoserine phosphatase L serine (EC 3.1.3.3), no gene assigned.
- H2O + Uridine → D Ribose + Uracil in the cytosol. pyrimidine nucleosidase uridine (EC 3.2.2.8), encoded by lp_3615.
- GTP → Precursor Z in molybdenum cofactor biosynthesis + Diphosphate in the cytosol. precursor Z synthase, encoded by lp_1480 and lp_1492 and lp_1495.
- H2O + Raffinose → D Galactose + Sucrose in the cytosol. Raffinose galactohydrolase (EC 3.2.1.22), encoded by lp_3485.
- H2O + Sucrose → D Fructose + D Glucose in the cytosol. alpha glucoside glucohydrolase (EC 3.2.1.48), encoded by lp_3220.
- ATP + Riboflavin → ADP + flavin mononucleotide + H in the cytosol. riboflavin kinase (EC 2.7.1.26), encoded by lp_0850 or lp_2031.
- ATP + flavin mononucleotide + H → FAD + Diphosphate in the cytosol. FMN adenylyltransferase (EC 2.7.7.2), encoded by lp_2031 or lp_0850.
- ATP + Ribitol → ADP + H + D Ribitol 5 phosphate in the cytosol. L ribulokinase ribitol (EC 2.7.1.16), encoded by lp_3556.
- S Ribosyl L homocysteine → 4 5 dihydroxy 2 3 pentanedione + L Homocysteine in the cytosol. S ribosylhomocysteine cleavage enzyme (EC 4.4.1.21), no gene assigned.
- 4 5 dihydroxy 2 3 pentanedione → H2O + 4 hydroxy 5 methyl 3 2H furanone in the cytosol. 4 5 dihydroxy 2 3 pentanedione cyclization spontaneous, no gene assigned.
- 5 Methyltetrahydrofolate + L Homocysteine → H + L Methionine + 5 6 7 8 Tetrahydrofolate in the cytosol. methionine synthase (EC 2.1.1.13), encoded by lp_1374.
- 5 Methyltetrahydropteroyltri L glutamate + L Homocysteine → L Methionine + Tetrahydropteroyltri L glutamate in the cytosol. 5 methyltetrahydropteroyltriglutamate homocysteine S methyltransferase (EC 2.1.1.14), encoded by lp_1375.
- ATP + L Rhamnulose → ADP + H + L Rhamnulose 1 phosphate in the cytosol. rhamnulokinase (EC 2.7.1.5), encoded by lp_3595.
- ATP + H + Sulfate → Adenosine 5 phosphosulfate + Diphosphate in the cytosol. sulfate adenylyltransferase (EC 2.7.7.4), encoded by lp_1378.
- Adenosine 5 phosphosulfate + ATP → ADP + H + 3 Phosphoadenylyl sulfate in the cytosol. adenylyl sulfate kinase (EC 2.7.1.25), encoded by lp_1379.
- H2O + D Sorbitol 6 phosphate → Phosphate + D Sorbitol in the cytosol. sorbitol 6 phosphatase, no gene assigned.
- NAD+ + D Sorbitol → D Fructose + H + Nicotinamide adenine dinucleotide reduced in the cytosol. D sorbitol dehydrogenase (EC 1.1.1.14), encoded by lp_3545.
- H [extra_organism] + D Sorbitol [extra_organism] ⇌ H [cytosol] + D Sorbitol [cytosol]. D sorbitol transport in via proton symport, no gene assigned.
- L Iditol + NAD+ ⇌ H + Nicotinamide adenine dinucleotide reduced + L Sorbose in the cytosol. L iditol 2 dehydrogenase (EC 1.1.1.14), encoded by lp_3545.
- NAD+ + L Sorbitol → H + Nicotinamide adenine dinucleotide reduced + L Sorbose in the cytosol. L sorbitol dehydrogenase L sorbose producing (EC 1.1.1.14), encoded by lp_3545.
- H2O + N Succinyl LL 2 6 diaminoheptanedioate → LL 2 6 Diaminoheptanedioate + Succinate in the cytosol. succinyl diaminopimelate desuccinylase (EC 3.5.1.18), encoded by lp_2855 or lp_1923.
- D Serine → Ammonium + Pyruvate in the cytosol. D serine deaminase (EC 4.3.1.18), encoded by lp_2776.
- GTP + Thymidine → dTMP + GDP + H in the cytosol. thymidine kinase GTPThymidine (EC 2.7.1.21), encoded by lp_2379.
- H2O + alpha alpha Trehalose 6 phosphate → D Glucose 6 phosphate + D Glucose in the cytosol. trehalose 6 phosphate hydrolase (EC 3.2.1.93), encoded by lp_0263.
- Farnesyl diphosphate + 8 Isopentenyl diphosphate → 8 Diphosphate + Undecaprenyl diphosphate in the cytosol. Undecaprenyl diphosphate synthase (EC 2.5.1, 2.5.1.31, 2.5.1.), encoded by lp_1066 and lp_1134 and lp_2051.
- ATP + Undecaprenol → ADP + H + Undecaprenyl phosphate in the cytosol. undecaprenol kinase (EC 2.7.1.66), encoded by lp_3407.
- ATP + dUMP → ADP + dUDP in the cytosol. uridylate kinase dUMP, encoded by lp_2053.
- ATP + Uridine → ADP + H + UMP in the cytosol. uridine kinase ATPUridine (EC 2.7.1.48), encoded by lp_1562.
- GTP + Uridine → GDP + H + UMP in the cytosol. uridine kinase GTPUridine (EC 2.7.1.48), encoded by lp_1562.
- ITP + Uridine → H + IDP + UMP in the cytosol. uridine kinase ITPUridine (EC 2.7.1.48), encoded by lp_1562.
- D Glucose 1 phosphate + H + UTP ⇌ Diphosphate + UDPglucose in the cytosol. UTP glucose 1 phosphate uridylyltransferase (EC 2.7.7.9), encoded by lp_0757.
- teichoic acid containing ribitol P + 25 UDPglucose → ribitol teichoic acid n25 with glucose substitutions + 25 H + 25 UDP in the cytosol. Glucose ribitol teichoic acid ligase, encoded by lp_1372 or lp_2747 or lp_2989.
- glycogen + Phosphate → D Glucose 1 phosphate in the cytosol. glycogen phosphorylase (EC 2.4.1.1), encoded by lp_0025 and lp_0024.
- ATP + D Glucose 1 phosphate + H → ADPglucose + Diphosphate in the cytosol. glucose 1 phosphate adenylyltransferase (EC 2.7.7.27), encoded by lp_0021 and lp_0022.
- ADPglucose → ADP + glycogen + H in the cytosol. glycogen synthase ADPGlc (EC 2.4.1.21), encoded by lp_0023 and lp_0020.
- ATP + Pyridoxal → ADP + 2 H + Pyridoxal 5 phosphate in the cytosol. pyridoxal kinase Pyridoxal (EC 2.7.1.35), encoded by lp_0863.
- H + H2O + Pyridoxal 5 phosphate → Phosphate + Pyridoxal in the cytosol. Pyridoxal 5 phosphate phosphatase (EC 3.1.3.74), no gene assigned.
- ADP + Reduced thioredoxin → dADP + H2O + Oxidized thioredoxin in the cytosol. ribonucleoside diphosphate reductase ADP (EC 1.17.4.1), encoded by lp_0692 and lp_0693.
- H + Nicotinamide adenine dinucleotide phosphate reduced + Oxidized thioredoxin → NADP+ + Reduced thioredoxin in the cytosol. thioredoxin reductase NADPH (EC 1.8.1.9), encoded by lp_2585 or lp_0761.
- GDP + Reduced thioredoxin → dGDP + H2O + Oxidized thioredoxin in the cytosol. ribonucleoside diphosphate reductase GDP (EC 1.17.4.1), encoded by lp_0692 and lp_0693.
- Reduced thioredoxin + UDP → dUDP + H2O + Oxidized thioredoxin in the cytosol. ribonucleoside diphosphate reductase UDP (EC 1.17.4.1), encoded by lp_0692 and lp_0693.